Foxp2 (MGI:MGI:2148705)
Organism: Mus musculus
Type: Gene Ontology causal activity model

Annotated activities:
- Foxp2 has DNA binding [PMID 14701752]
- Foxp2 has DNA-binding transcription factor activity; input Pdpn; occurs in lung [PMID 17428829]
- Foxp2 has identical protein binding; input Foxp2 [PMID 14701752]
- Foxp2 acts causally upstream of or within positive regulation of epithelial cell proliferation involved in lung morphogenesis [PMID 17428829]
- Foxp2 acts causally upstream of or within lung development (results in development of lung) [PMID 17428829]
- Foxp2 acts causally upstream of or within negative regulation of DNA-templated transcription [PMID 11358962]
- Foxp2 acts causally upstream of or within skeletal muscle tissue development (results in development of esophagus) [PMID 17428829]
- Foxp2 acts causally upstream of or within negative regulation of transcription by RNA polymerase II [PMID 17428829]
- Foxp2 acts causally upstream of or within post-embryonic development [PMID 17619227]
- Foxp2 acts causally upstream of or within righting reflex [PMID 17619227]
- Foxp2 acts causally upstream of or within vocal learning [PMID 15983371]
- Foxp2 acts causally upstream of or within smooth muscle tissue development (results in development of esophagus) [PMID 17428829]
- Foxp2 acts causally upstream of or within cerebellum development [PMID 15983371]
- Foxp2 acts causally upstream of or within lung alveolus development (results in development of alveolar system) [PMID 17428829]
- Foxp2 acts causally upstream of or within lung alveolus development (results in development of lung) [PMID 17428829]
- Foxp2 acts causally upstream of or within positive regulation of epithelial cell proliferation (occurs in lung) [PMID 17428829]
- Foxp2 acts causally upstream of or within camera-type eye development [PMID 17619227]
- Foxp2 acts causally upstream of or within positive regulation of mesenchymal cell proliferation (occurs in lung) [PMID 17428829]
- Foxp2 acts causally upstream of or within embryo development (results in development of embryo) [PMID 17428829]
- Foxp2 acts causally upstream of or within growth [PMID 17619227]
- Foxp2 has protein binding; input Foxp1 [PMID 14701752]
- Foxp2 has protein binding; input Foxp4 [PMID 14701752]